Organism: Bos taurus
Type: enzyme
EC: 1.2.1.19, 1.2.1.24, 1.2.1.3, 1.2.1.36, 1.2.1.46, 1.7.1.-
General function: Energy production and conversion

Reactions:
(S)-Methylmalonic acid semialdehyde + NAD + Water => Methylmalonic acid + NADH
5-Hydroxyindoleacetaldehyde + NAD + Water => 5-Hydroxyindoleacetic acid + NADH
Pyruvaldehyde + NAD => Pyruvic acid + NADH + Water

Associated metabolites:
NAD; Acetaldehyde; NADH

Pathways:
Acetate from ethanol: step 2/2; Alcohol metabolism; Ethanol Degradation (SMP0087192)

Protein: Aldehyde dehydrogenase, mitochondrial (gene ALDH2, UniProt P20000, BMDBP00990)